Thiamine diphosphate biosynthesis in Streptococcus uberis (strain ATCC BAA-854 / 0140J)

Class: Cofactor biosynthesis

Member: Probable tRNA sulfurtransferase, gene thiI (SUB0722), UniProt B9DU51, EC 2.8.1.4
  [ThiI sulfur-carrier protein]-S-sulfanyl-L-cysteine + a uridine in tRNA + 2 reduced [2Fe-2S]-[ferredoxin] + ATP + H(+) = [ThiI sulfur-carrier protein]-L-cysteine + a 4-thiouridine in tRNA + 2 oxidized [2Fe-2S]-[ferredoxin] + AMP + diphosphate [RHEA:24176]
  [ThiS sulfur-carrier protein]-C-terminal Gly-Gly-AMP + S-sulfanyl-L-cysteinyl-[cysteine desulfurase] + AH2 = [ThiS sulfur-carrier protein]-C-terminal-Gly-aminoethanethioate + L-cysteinyl-[cysteine desulfurase] + A + AMP + 2 H(+) [RHEA:43340]
  Location: Cytoplasm
  Evidence for the pathway: by sequence model
